CIMIP2B (Homo sapiens): relations recorded in Comparative Toxicogenomics Database
This database curates links between chemicals and genes. Its gene-to-gene pairs are inferred by rule, often only because both genes are linked to the same chemical, so the cited papers may not show a direct effect.

CIMIP2B has its expression controlled by NOG [PMID 27188386].
CIMIP2B is affected by Lactic Acid [PMID 30851411]; N(alpha)-methyl-L-tryptophan [PMID 31054353]; aflatoxin B1 [PMID 30157460]; benzo[a]pyrene [PMID 27901495]; bis(2-ethylhexyl) phthalate [PMID 31163220]; butanal [PMID 26079696]; dorsomorphin [PMID 27188386]; pentanal [PMID 26079696]; torcetrapib [PMID 23228038]; valproic acid [PMID 23179753, 26272509, 27188386, 29154799].